Organism: Pseudomonas aeruginosa PAO1
Location: Cytoplasmic
General function: tyrosine catabolic process, metabolic process
Specific function: fumarylacetoacetase activity, catalytic activity

Protein: fumarylacetoacetase fumarylacetoacetate hydrolase; beta-diketonase (fahA, PA2008)